Model of the JAK-STAT pathway in CRC with the corresponding significant changes in the signaling circuit activities
Understanding disease mechanisms with models of signaling pathway activities. Patricia Sebastian-Leon, et al. BMC Syst Biol. 2014;8:121. PMC4213475, F2

Model of the JAK-STAT pathway in CRC with the corresponding significant changes in the signaling circuit activities. Red nodes indicate activated circuits in the CRC patients with respect to the healthy controls and blue nodes indicate circuit deactivations. Solid lines indicate activations and dashed lines indicate inhibitions.

Automatic matches of the figure's words to Homo sapiens gene names (unchecked): SOCS4, CBLC, CISH, STATH, MYC
